Regulator: MAST3
Type: protein
Organism: Homo sapiens
Identifier: O60307
Protein name: Microtubule-associated serine/threonine-protein kinase 3

Targets:
- MAST3 up-regulates PTEN by binding. PMID 15951562
- MAST3 acts, with unknown effect, on PTEN by phosphorylation. PMID 15951562